Text mining of the figure suggests these Homo sapiens genes: PTS, MT-TA, ACY1

Caption: A minimal metabolism. The minimal cell can obtain its more basic components from the environment: glucose, fatty acids, amino acids, adenine, guanine, uracil, and coenzyme precursors (nicotinamide, riboflavin, folate, pantothenate, and pyridoxal). Each box includes the metabolic transformations classified in major groups of pathways: glycolysis, phospholipid biosynthesis, nonoxidative pentose-phosphate pathway, nucleotide biosynthesis, synthesis of enzymatic cofactors, and synthesis of protein precursors, i.e., aminoacyl-tRNAs (aa-tRNA). Arrows with discontinuous lines represent incorporation from the environment. Single continuous arrows represent single enzymatic steps, whereas wide arrows represent several enzymatic steps (the number within the arrow indicates the number of steps). Lines with a final black point indicate the necessity of metabolites for some of the transformations inside the corresponding box. Metabolic intermediates and final pathway products are in green boxes. Metabolites acting as a source of chemical energy are in red boxes. Reducing-power cofactors are in light blue boxes. Abbreviations (besides the accepted symbols and those defined in the text): PEP, phosphoenolpyruvate; G6P, glucose-6-phosphate; Gd3P, glyceraldehyde-3-phosphate; DHAP, dihydroxyacetonephosphate; G3P, sn-glycerol-3-phosphate; CDP-DAG, CDP-diacylglycerol; SAM, S-adenosylmethionine; THF, tetrahydrofolate. Metabolic precursors of external origin are in gray boxes.
Paper: Determination of the Core of a Minimal Bacterial Gene Set . Rosario Gil, et al. Microbiol Mol Biol Rev. 2004 Sep;68(3):518-537. PMC515251, F1
Pathway figure: A minimal metabolism
